MNXR193313: 3-hydroxyacyl-[acyl-carrier-protein] dehydratase

Reaction: a (2E)-13-methyltetradec-2-enoyl-[acp] + H2O = a (3R)-3-hydroxy-13-methyltetradecanoyl-[acp]
Mass and charge balanced.
Compounds:
- a (2E)-13-methyltetradec-2-enoyl-[acp] (MNXM1133791; metacycM:13-Methyltetradec-2-enoyl-ACPs), C29H51N3O9PS*2, charge -1, SMILES [*]N[C@@H](COP(=O)([O-])OCC(C)(C)[C@@H](O)C(=O)NCCC(=O)NCCSC(=O)/C=C/CCCCCCCCCC(C)C)C([*])=O
- H2O (WATER; mnx:WATER), H2O, charge 0, SMILES [H]O[H]
- a (3R)-3-hydroxy-13-methyltetradecanoyl-[acp] (MNXM1133868; metacycM:3-Hydroxy-13-Methyltetradecanoyl-ACPs), C29H53N3O10PS*2, charge -1, SMILES [*]N[C@@H](COP(=O)([O-])OCC(C)(C)[C@@H](O)C(=O)NCCC(=O)NCCSC(=O)C[C@H](O)CCCCCCCCCC(C)C)C([*])=O
EC numbers: 4.2.1.59 (3-hydroxyacyl-[acyl-carrier-protein] dehydratase)

The same reaction in each source database:
- MetaCyc RXN-21666: a (3R)-3-hydroxy-13-methyltetradecanoyl-[acp] => a (2E)-13-methyltetradec-2-enoyl-[acp] + H2O
